MetR regulon
Shewanella baltica OS155, RegPrecise 3

Biological process: Methionine biosynthesis
Effector: Homocysteine
Regulator family: LysR
Regulator locus tag: Sbal_0666
Regulog: MetR - Shewanellaceae
Regulator type: Transcription factor
Regulation mode: activator (repressor)
Size: 7 genes in 6 operons
Method: comparative genomics reconstruction; positions are relative to the first gene's start codon

Regulated operons:
Operon glyA
  Site: ATGAGCCAAGTTCAA at -120 (score 4.4)
  glyA (Sbal_3162): Serine hydroxymethyltransferase (EC 2.1.2.1)
Operon metR
  Sites: CCGAATTGATTTCAA at -48 (score 4.3); ATGAGCGAATTTCAC at -26 (score 4.3)
  metR (Sbal_0666): Homocysteine-responsive transcriptional regulator of methionine metabolism, LysR family
Operon luxS
  Site: ATGAGATGATTTCAT at -121 (score 4.8)
  luxS (Sbal_0922): S-ribosylhomocysteine lyase (EC 4.4.1.21) / Autoinducer-2 production protein LuxS
Operon ilvI-ilvH
  Sites: GTGAAATTGTTTCAA at -245 (score 4.5); ACGAAGTCAGTTCAG at -120 (score 4.1)
  ilvI (Sbal_2386): Acetolactate synthase large subunit (EC 2.2.1.6)
  ilvH (Sbal_2387): Acetolactate synthase small subunit (EC 2.2.1.6)
Operon metC
  Site: ATGAGTCAAACTCAT at -148 (score 4.5)
  metC (Sbal_1838): Cystathionine beta-lyase (EC 4.4.1.8)
Operon metE
  Sites: GTGAAATTCGCTCAT at -189 (score 4.3); TTGAAATCAATTCGG at -167 (score 4.3)
  metE (Sbal_0667): 5-methyltetrahydropteroyltriglutamate--homocysteine methyltransferase (EC 2.1.1.14)
